MNXR166012: carbonyl reductase (NADPH)

Reaction: a ketone + H(+) + NADPH = NADP(+) + a secondary alcohol
Mass and charge balanced.
Compounds:
- a ketone (MNXM1364674; chebi:17087), CO*2, charge 0, SMILES [*]C([*])=O
- H(+) (MNXM1; mnx:PROTON), H, charge 1, SMILES [H+]
- NADPH (MNXM738702; chebi:57783), C21H26N7O17P3, charge -4, SMILES NC(=O)C1=CN([C@@H]2O[C@H](COP(=O)([O-])OP(=O)([O-])OC[C@H]3O[C@@H](N4C=NC5=C4N=CN=C5N)[C@H](OP(=O)([O-])[O-])[C@@H]3O)[C@@H](O)[C@H]2O)C=CC1
- NADP(+) (MNXM5; chebi:58349), C21H25N7O17P3, charge -3, SMILES NC(=O)C1=CC=C[N+]([C@@H]2O[C@H](COP(=O)([O-])OP(=O)([O-])OC[C@H]3O[C@@H](N4C=NC5=C4N=CN=C5N)[C@H](OP(=O)([O-])[O-])[C@@H]3O)[C@@H](O)[C@H]2O)=C1
- a secondary alcohol (MNXM728684; chebi:35681), CH2O*2, charge 0, SMILES [*]C([*])O
EC numbers: 1.1.1.184 (carbonyl reductase (NADPH)); 1.1.1.2 (alcohol dehydrogenase (NADP(+)))

The same reaction in each source database:
- Rhea 19257: a secondary alcohol + NADP(+) = a ketone + NADPH + H(+)
